L-homocysteine biosynthesis in Streptomyces griseus subsp. griseus (strain JCM 4626 / CBS 651.72 / NBRC 13350 / KCC S-0626 / ISP 5235)

Class: Amino-acid biosynthesis

Sub-pathway: L-homocysteine from S-adenosyl-L-homocysteine
Step 1 of 1: Adenosylhomocysteinase, gene ahcY (SGR_4513), UniProt B1VUW6, EC 3.13.2.1
  S-adenosyl-L-homocysteine + H2O = L-homocysteine + adenosine [RHEA:21708]
  Cofactors: NAD(+)
  Location: Cytoplasm
  Function: May play a key role in the regulation of the intracellular concentration of adenosylhomocysteine.
  Evidence for the pathway: by sequence model
